Pathway: 2-deoxy-D-ribose 1-phosphate degradation
Organism: Cronobacter sakazakii (strain ATCC BAA-894) (Enterobacter sakazakii)

Class: Carbohydrate degradation

Sub-pathway: D-glyceraldehyde 3-phosphate and acetaldehyde from 2-deoxy-alpha-D-ribose 1-phosphate
Step 1 of 2: Phosphopentomutase, gene deoB (ESA_03368), UniProt A7MGA8, EC 5.4.2.7
  2-deoxy-alpha-D-ribose 1-phosphate = 2-deoxy-D-ribose 5-phosphate [RHEA:27658]
  alpha-D-ribose 1-phosphate = D-ribose 5-phosphate [RHEA:18793]
  Cofactors: Mn(2+)
  Location: Cytoplasm
  Evidence for the pathway: by sequence model
Step 2 of 2: Deoxyribose-phosphate aldolase, gene deoC (ESA_03370), UniProt A7MGB0, EC 4.1.2.4
  2-deoxy-D-ribose 5-phosphate = D-glyceraldehyde 3-phosphate + acetaldehyde [RHEA:12821]
  Location: Cytoplasm
  Evidence for the pathway: by sequence model
